# hsa-miR-3682-3p

Organism: Homo sapiens
Source: DIANA-TarBase

Experimentally supported targets (24):
ABHD2, ALDH18A1, BCL2, CCDC88A, CEP44, ELL2, FBXO38, G2E3, MDM4, MLST8, MYEF2, MZT1, NAP1L5, NUF2, P2RY1, PDE3A, PEG10, PTPN23, RAB39B, REL, SIK2, STK10, TNKS2, ZBTB34
